GTT3 (SGD:S000000743)
GO-CAM causal activity model. Organism: Saccharomyces cerevisiae S288C.

Annotated activities:
- GTT3 has no recorded molecular function [no data found: GO_REF:0000015]
- GTT3 has no recorded biological process [no data found: GO_REF:0000015]
Other statements:
- GTT3 (located in nuclear periphery) [high throughput direct assay: PMID 26928762]